Compound: 7-Carboxy-3-hydroxy-4-methyl-5-oxoheptanoyl-CoA
KEGG compound C23024

## Properties
* Formula: C30H48N7O21P3S
* Exact mass: 967.1837
* Mol weight: 967.73

## Reactions
* (2E)-7-Carboxy-4-methyl-5-oxohept-2-enoyl-CoA + H2O <=> 7-Carboxy-3-hydroxy-4-methyl-5-oxoheptanoyl-CoA (R13485, EC 4.2.1.-)
* 7-Carboxy-3-hydroxy-4-methyl-5-oxoheptanoyl-CoA <=> 7-Carboxy-4-methyl-3,5-dioxoheptanoyl-CoA (R13486)

## Pathways
* Steroid degradation (map00984)
* Microbial metabolism in diverse environments (map01120)

## Cross-references
* PubChem: 507530383
